MNXR104123: Beta-galactoside alpha-2,3-sialyltransferase (core 2)

Reaction: CMP + Keratan sulfate II biosynthesis, precursor 1 = CMP-N-acetyl-beta-neuraminate + Core2
Not balanced or not checked.
Compounds:
- CMP (MNXM1103302; chebi:60377), C9H12N3O8P, charge -2, SMILES NC1=NC(=O)N([C@@H]2O[C@H](COP(=O)([O-])[O-])[C@@H](O)[C@H]2O)C=C1
- Keratan sulfate II biosynthesis, precursor 1 (MNXM12007; biggM:ksii_core2_pre1)
- CMP-N-acetyl-beta-neuraminate (MNXM1103953; chebi:57812), C20H29N4O16P, charge -2, SMILES CC(=O)N[C@H]1[C@H]([C@H](O)[C@H](O)CO)O[C@](OP(=O)([O-])OC[C@H]2O[C@@H](N3C=CC(N)=NC3=O)[C@H](O)[C@@H]2O)(C(=O)[O-])C[C@@H]1O
- Core2 (MNXM1104657; biggM:core2), C22H37N2O15*, charge 0, SMILES [*]C1O[C@H](CO[C@@H]2O[C@H](CO)[C@@H](O)[C@H](O)[C@H]2NC(C)=O)[C@H](O)[C@H](O[C@@H]2O[C@H](CO)[C@H](O)[C@H](O)[C@H]2O)[C@H]1NC(C)=O

The same reaction in each source database:
- BiGG S23T2g (Beta-galactoside alpha-2,3-sialyltransferase (core 2)): H+ + CMP C9H12N3O8P + Keratan sulfate II biosynthesis, precursor 1 = CMP-N-acetylneuraminate + Core2 g
